One subsystem of iECNA114_1301, a genome-scale metabolic model of Escherichia coli NA114: 179 reactions and 154 genes.
The model file names no subsystems; reactions are grouped by the subsystem or pathway that their identifiers have in BiGG, VMH, KEGG or MetaCyc, so a group may be only a fragment of its pathway.

reaction | equation | compartment | EC | gene rule | PMID
3-hydroxycinnamate hydroxylase | 3-hydroxycinnamic acid + H+ + NADH + O2 => 2,3-dihydroxicinnamic acid + H2O + NAD+ | cytosol | 1.14.13.127 | mhpA [ECNA114_0330] | -
2,3-dihydroxycinnamate 1,2-dioxygenase | 2,3-dihydroxicinnamic acid + O2 => H+ + 2-hydroxy-6-ketononatrienedioate | cytosol | 1.13.11.16 | mhpB [ECNA114_0331] | -
2-hydroxy-6-ketononotrienedioate hydrolase | H2O + 2-hydroxy-6-ketononatrienedioate => Fumarate + H+ + 2-Oxopent-4-enoate | cytosol | 3.7.1.14 | mhpC [ECNA114_0332] | -
2-oxopent-4-enoate hydratase | H2O + 2-Oxopent-4-enoate => 4-Hydroxy-2-oxopentanoate | cytosol | 4.2.1.80 | mhpD [ECNA114_0333] | -
4-hydroxy-2-oxopentanoate aldolase | 4-Hydroxy-2-oxopentanoate => Acetaldehyde + Pyruvate | cytosol | 4.1.3.39, 4.1.2.n4 | mhpE [ECNA114_0335] | -
Aldehyde dehydrogenase (acetaldehyde, NADP) | Acetaldehyde + H2O + NADP+ => Acetate + 2 H+ + NADPH | cytosol | 1.2.1.4, 1.2.1.-, 1.2.1.5 | aldB [ECNA114_3740] | -
Aldehyde dehydrogenase (acetaldehyde, NAD) | Acetaldehyde + H2O + NAD+ => Acetate + 2 H+ + NADH | cytosol | 1.2.1.3, 1.2.1.5 | aldB [ECNA114_3740] | -
2-dehydro-3-deoxy-6-phosphogalactonate aldolase | 2-Dehydro-3-deoxy-D-galactonate 6-phosphate <=> Glyceraldehyde 3-phosphate + Pyruvate | cytosol | 4.1.2.21, 4.1.2.55 | dgoA1 [ECNA114_3843] | -
Tagatose-bisphosphate aldolase | D-Tagatose 1,6-biphosphate <=> Dihydroxyacetone phosphate + Glyceraldehyde 3-phosphate | cytosol | 4.1.2.40 | (agaZ [ECNA114_3214] and kbaY [ECNA114_3221]) or (gatZ [ECNA114_2186] and gatY [ECNA114_2187]) | -
L-fuculose 1-phosphate aldolase | L-Fuculose 1-phosphate <=> Dihydroxyacetone phosphate + L-Lactaldehyde | cytosol | 4.1.2.17 | ECNA114_2774 or fucA [ECNA114_2839] | -
Glycerol-3-phosphate dehydrogenase (NADP) | Glycerol 3-phosphate + NADP+ <=> Dihydroxyacetone phosphate + H+ + NADPH | cytosol | 1.1.1.94 | gpsA [ECNA114_3761] | -
Rhamnulose-1-phosphate aldolase | L-Rhamnulose 1-phosphate <=> Dihydroxyacetone phosphate + L-Lactaldehyde | cytosol | 4.1.2.19 | rhaD [ECNA114_4000] | -
Lactaldehyde dehydrogenase | H2O + L-Lactaldehyde + NAD+ => 2 H+ + L-Lactate + NADH | cytosol | 1.2.1.22 | aldA [ECNA114_1556] | -
Lacaldehyde reductase (S-propane-1,2-diol forming) | H+ + L-Lactaldehyde + NADH <=> (S)-Propane-1,2-diol + NAD+ | cytosol | 1.1.1.77 | fucO [ECNA114_2838] | -
Methylisocitrate lyase | Methylisocitrate <=> Pyruvate + Succinate | cytosol | 4.1.3.30 | prpB [ECNA114_0319] | -
Propanoyl-CoA: succinate CoA-transferase | Propanoyl-CoA + Succinate => Propionate (n-C3:0) + Succinyl-CoA | cytosol | 2.8.3.1 | ECNA114_2960 | -
Acetate-CoA ligase (ADP-forming) | ATP + CoA + Propionate (n-C3:0) => ADP + Phosphate + Propanoyl-CoA | cytosol | 6.2.1.13 | acs [ECNA114_4245] | -
2-methylcitrate synthase | H2O + Oxaloacetate + Propanoyl-CoA => 2-Methylcitrate + CoA + H+ | cytosol | 2.3.3.5 | prpC [ECNA114_0320] | -
2-methylcitrate dehydratase | 2-Methylcitrate => Cis-2-Methylaconitate + H2O | cytosol | 4.2.1.79 | prpD [ECNA114_0321] | -
2-methylisocitrate dehydratase | Cis-2-Methylaconitate + H2O <=> Methylisocitrate | cytosol | 4.2.1.99 | acnB [ECNA114_0110] | -
Phosphate acetyltransferase | Phosphate + Propanoyl-CoA => CoA + Propanoyl phosphate | cytosol | 2.3.1.8, 2.3.1.222 | pta [ECNA114_2388] | -
Propionate kinase | ADP + Propanoyl phosphate <=> ATP + Propionate (n-C3:0) | cytosol | 2.7.2.15 | tdcD [ECNA114_4344] | -
Methylmalonyl-CoA mutase | Succinyl-CoA => (S)-Methylmalonyl-CoA | cytosol | - | ECNA114_2960 | -
Methylmalonyl-CoA mutase | Succinyl-CoA => (R)-Methylmalonyl-CoA | cytosol | 5.4.99.2 | ECNA114_2960 | -
3-(3-hydroxy-phenyl)propionate hydroxylase | 3-(3-hydroxy-phenyl)propionate + H+ + NADH + O2 => 3-(2,3-Dihydroxyphenyl)propanoate + H2O + NAD+ | cytosol | 1.14.13.127 | mhpA [ECNA114_0330] | -
2,3-dihydroxypheylpropionate 1,2-dioxygenase | 3-(2,3-Dihydroxyphenyl)propanoate + O2 => H+ + 2-Hydroxy-6-oxonona-2,4-diene-1,9-dioate | cytosol | 1.13.11.16 | mhpB [ECNA114_0331] | -
2-hydroxy-6-ketonona-2,4-dienedioic acid hydrolase | H2O + 2-Hydroxy-6-oxonona-2,4-diene-1,9-dioate => H+ + 2-Oxopent-4-enoate + Succinate | cytosol | 3.7.1.14 | mhpC [ECNA114_0332] | -
Alpha-amylase | 1,4-alpha-D-glucan => Maltohexaose | cytosol | - | amyA [ECNA114_3504] | -
Amylomaltase (maltohexaose) | Maltose + Maltohexaose => D-Glucose + Maltoheptaose | cytosol | 2.4.1.25 | malQ [ECNA114_3524] | -
D-glucose O-acetyltransferase | Acetyl-CoA + D-Glucose <=> 6-Acetyl-D-glucose + CoA | cytosol | 2.3.1.79 | ylaD [ECNA114_0438] | -
Xylose isomerase | D-Glucose <=> D-Fructose | cytosol | 5.3.1.5 | xylA [ECNA114_3717] | -
Hexokinase (D-fructose:ATP) | ATP + D-Fructose => ADP + D-Fructose 6-phosphate + H+ | cytosol | 2.7.1.1, 2.7.1.4 | ECNA114_0371 | -
Allulose 6-phosphate epimerase | Allulose 6-phosphate <=> D-Fructose 6-phosphate | cytosol | 5.1.3.- | yjcU [ECNA114_4268] | -
D-fructose 6-phosphate phosphatase | D-Fructose 6-phosphate + H2O => D-Fructose + Phosphate | cytosol | - | ybiV [ECNA114_0764] | -
Mannitol-1-phosphate 5-dehydrogenase | D-Mannitol 1-phosphate + NAD+ <=> D-Fructose 6-phosphate + H+ + NADH | cytosol | 1.1.1.17 | mtlD [ECNA114_3750] | -
Mannose-6-phosphate isomerase | D-Mannose 6-phosphate <=> D-Fructose 6-phosphate | cytosol | 5.3.1.8 | manA [ECNA114_1660] | -
Sorbitol-6-phosphate dehydrogenase | NAD+ + D-Sorbitol 6-phosphate <=> D-Fructose 6-phosphate + H+ + NADH | cytosol | 1.1.1.140 | srlD [ECNA114_2737] | -
Maltodextrin glucosidase (maltoheptaose) | H2O + Maltoheptaose => D-Glucose + Maltohexaose | cytosol | 3.2.1.20 | malZ [ECNA114_0380] | -
Maltodextrin phosphorylase (maltohexaose) | Maltohexaose + Phosphate <=> D-Glucose 1-phosphate + Maltopentaose | cytosol | 2.4.1.1 | malP [ECNA114_3525] | -
Maltodextrin phosphorylase (maltopentaose) | Maltopentaose + Phosphate <=> D-Glucose 1-phosphate + Maltotetraose | cytosol | 2.4.1.1 | malP [ECNA114_3525] | -
Maltodextrin phosphorylase (maltoheptaose) | Maltoheptaose + Phosphate <=> D-Glucose 1-phosphate + Maltohexaose | cytosol | 2.4.1.1 | malP [ECNA114_3525] | -
Phosphoglucomutase | D-Glucose 1-phosphate <=> D-Glucose 6-phosphate | cytosol | 5.4.2.2, 5.4.2.8, 5.4.2.5 | yqaB [ECNA114_2725] or pgm [ECNA114_0627] | -
Alpha,alpha-trehalose-phosphate synthase (UDP-forming) | D-Glucose 6-phosphate + UDPglucose => H+ + Alpha,alpha'-Trehalose 6-phosphate + UDP | cytosol | 2.4.1.15 | otsA [ECNA114_1957] | -
Trehalose-6-phosphate hydrolase | H2O + Alpha,alpha'-Trehalose 6-phosphate => D-Glucose 6-phosphate + D-Glucose | cytosol | 3.2.1.93, 3.2.1.122 | treC [ECNA114_4462] | -
Trehalose-phosphatase | H2O + Alpha,alpha'-Trehalose 6-phosphate => Phosphate + Trehalose | cytosol | 3.1.3.12 | otsB [ECNA114_1958] | -
Alpha,alpha-trehalase | H2O + Trehalose => 2 D-Glucose | cytosol | 3.2.1.28 | treF [ECNA114_3666] | -
UDPglucose--hexose-1-phosphate uridylyltransferase | Alpha-D-Galactose 1-phosphate + UDPglucose <=> D-Glucose 1-phosphate + UDPgalactose | cytosol | 2.7.7.12 | galT [ECNA114_0688] | -
UDPglucose 4-epimerase | UDPglucose <=> UDPgalactose | cytosol | 5.1.3.2 | ECNA114_0689 | -
Maltodextrin glucosidase (maltohexaose) | H2O + Maltohexaose => D-Glucose + Maltopentaose | cytosol | 3.2.1.20 | malZ [ECNA114_0380] | -
Amylomaltase (maltopentaose) | Maltose + Maltopentaose => D-Glucose + Maltohexaose | cytosol | 2.4.1.25 | malQ [ECNA114_3524] | -
Maltodextrin glucosidase (maltopentaose) | H2O + Maltopentaose => D-Glucose + Maltotetraose | cytosol | 3.2.1.20, 3.2.1.74 | malZ [ECNA114_0380] | -
Amylomaltase (maltotetraose) | Maltose + Maltotetraose => D-Glucose + Maltopentaose | cytosol | 2.4.1.25 | malQ [ECNA114_3524] | -
Maltodextrin glucosidase (maltotetraose) | H2O + Maltotetraose => D-Glucose + Maltotriose | cytosol | - | malZ [ECNA114_0380] | -
Amylomaltase (maltotriose) | Maltose + Maltotriose => D-Glucose + Maltotetraose | cytosol | 2.4.1.25 | malQ [ECNA114_3524] | -
Maltodextrin glucosidase (maltotriose) | H2O + Maltotriose => D-Glucose + Maltose | cytosol | 3.2.1.20 | malZ [ECNA114_0380] | -
Maltose O-acetyltransferase | Acetyl-CoA + Maltose <=> Acetyl-maltose + CoA | cytosol | 2.3.1.79 | ylaD [ECNA114_0438] | -
Alpha-amylase (periplasm) | 1,4-alpha-D-glucan => Maltohexaose | periplasm | - | malS [ECNA114_3723] | -
Arbutin 6-phosphate glucohydrolase | Arbutin 6-phosphate + H2O => D-Glucose 6-phosphate + Hydroquinone | cytosol | 3.2.1.86 | bglA [ECNA114_2944] | -
Acetyl-CoA:acetoacetyl-CoA transferase | Acetoacetate + Acetyl-CoA => Acetoacetyl-CoA + Acetate | cytosol | 2.8.3.9, 2.8.3.8 | atoD [ECNA114_2314] and atoA [ECNA114_2315] | -
Arabinose-5-phosphate isomerase | D-Ribulose 5-phosphate <=> D-Arabinose 5-phosphate | cytosol | 5.3.1.13 | kdsD [ECNA114_3276] or gutQ [ECNA114_2740] | -
N-acetylmuramate 6-phosphate hydrolase | N-acetylmuramate 6-phosphate + H2O => N-Acetyl-D-glucosamine 6-phosphate + D-Lactate | cytosol | 4.2.1.126 | yfeU [ECNA114_2503] | -
N-acetylglucosamine-6-phosphate deacetylase | N-Acetyl-D-glucosamine 6-phosphate + H2O => Acetate + D-Glucosamine 6-phosphate | cytosol | 3.5.1.25 | nagA [ECNA114_0606] | -
Glucosamine-6-phosphate deaminase | D-Glucosamine 6-phosphate + H2O => D-Fructose 6-phosphate + Ammonium | cytosol | 3.5.99.6 | nagB [ECNA114_0607] | -
N-acetylmannosamine 6-phosphate epimerase | N-Acetyl-D-mannosamine 6-phosphate <=> N-Acetyl-D-glucosamine 6-phosphate | cytosol | 5.1.3.9 | nanE [ECNA114_3296] | -
N-Acetylneuraminate lyase | N-Acetylneuraminate => N-Acetyl-D-mannosamine + Pyruvate | cytosol | 4.1.3.3 | nanA [ECNA114_3298] | -
N-acetyl-D-mannosamine kinase | N-Acetyl-D-mannosamine + ATP => N-Acetyl-D-mannosamine 6-phosphate + ADP + H+ | cytosol | 2.7.1.60 | nanK [ECNA114_3295] | -
Adenosine hydrolase | Adenosine + H2O => Adenine + D-Ribose | cytosol | 3.2.2.8, 3.2.2.7, 3.2.2.1 | ECNA114_0014 | -
Ribokinase | ATP + D-Ribose => ADP + H+ + Alpha-D-Ribose 5-phosphate | cytosol | 2.7.1.15 | rbsK [ECNA114_3901] | -
Phosphopentomutase | Alpha-D-Ribose 1-phosphate <=> Alpha-D-Ribose 5-phosphate | cytosol | 5.4.2.7, 5.4.2.2 | yhfW [ECNA114_3476] or deoB [ECNA114_4625] | -
Ribose 5-phosphate phosphatase | H2O + Alpha-D-Ribose 5-phosphate => Phosphate + D-Ribose | cytosol | - | ybiV [ECNA114_0764] | -
Alcohol dehydrogenase (glycerol) | D-Glyceraldehyde + H+ + NADH <=> Glycerol + NAD+ | cytosol | 1.1.1.72, 1.1.1.21 | adhC [ECNA114_0339] | -
Glycerol dehydrogenase | Glycerol + NAD+ => Dihydroxyacetone + H+ + NADH | cytosol | 1.1.1.6 | gldA [ECNA114_4086] | -
Dihydroxyacetone phosphotransferase | Dihydroxyacetone + Phosphoenolpyruvate => Dihydroxyacetone phosphate + Pyruvate | cytosol | 2.7.1.121 | ycgT [ECNA114_1344] and dhaL [ECNA114_1343] and ycgC [ECNA114_1342] and ptsH [ECNA114_2492] and ptsI [ECNA114_2493] | -
Glycerol kinase | ATP + Glycerol => ADP + Glycerol 3-phosphate + H+ | cytosol | 2.7.1.30 | glpK1 [ECNA114_4065] | -
Glycerol-3-phosphatase | Glycerol 3-phosphate + H2O => Glycerol + Phosphate | cytosol | 3.1.3.2, 3.1.3.21 | ybiV [ECNA114_0764] | -
Aldehyde dehydrogenase (propanal, NADP) | H2O + NADP+ + Propanal => 2 H+ + NADPH + Propionate (n-C3:0) | cytosol | - | aldB [ECNA114_3740] | -
L-arabinose isomerase | L-Arabinose <=> L-Ribulose | cytosol | 5.3.1.4, 5.3.1.5 | araA [ECNA114_0050] | -
L-ribulokinase (L-ribulose) | ATP + L-Ribulose => ADP + H+ + L-Ribulose 5-phosphate | cytosol | 2.7.1.16 | araB [ECNA114_0051] | -
L-ribulose-phosphate 4-epimerase | L-Ribulose 5-phosphate <=> D-Xylulose 5-phosphate | cytosol | 5.1.3.4 | ulaF [ECNA114_4414] or sgbE [ECNA114_3736] or araD [ECNA114_0049] | -
Aldehyde dehydrogenase (butanal, NAD) | Butanal + H2O + NAD+ => Butyrate (n-C4:0) + 2 H+ + NADH | cytosol | - | - | -
Acetyl-CoA:butyrate-CoA transferase | Acetyl-CoA + Butyrate (n-C4:0) => Acetate + Butanoyl-CoA | cytosol | 2.8.3.8 | atoD [ECNA114_2314] and atoA [ECNA114_2315] | -
Allose kinase | D-Allose + ATP => ADP + D-Allose 6-phosphate + H+ | cytosol | 2.7.1.55 | alsK [ECNA114_4267] | -
Allose 6-phosphate isomerase | D-Allose 6-phosphate <=> Allulose 6-phosphate | cytosol | 5.3.1.6 | rpiB [ECNA114_4273] | -
Allantoate amidohydrolase | Allantoate + 2 H2O + 2 H+ => CO2 + 2 Ammonium + (-)-Ureidoglycolate | cytosol | 3.5.3.9 | ylbB [ECNA114_0493] | -
Ureidoglycolate dehydrogenase | NAD+ + (-)-Ureidoglycolate => H+ + NADH + Oxalureate | cytosol | 1.1.1.154, 1.1.1.350 | allD [ECNA114_0494] | -
Altronate hydrolase | D-Altronate => 2-Dehydro-3-deoxy-D-gluconate + H2O | cytosol | 4.2.1.7 | uxaA [ECNA114_3184] | -
2-dehydro-3-deoxygluconokinase | 2-Dehydro-3-deoxy-D-gluconate + ATP => 2-Dehydro-3-deoxy-D-gluconate 6-phosphate + ADP + H+ | cytosol | 2.7.1.45, 2.7.1.178 | kdgK [ECNA114_3674] | -
L-ascorbate 6-phosphate lactonase | L-ascorbate-6-phosphate + H2O => 3-keto-L-gulonate-6-phosphate + H+ | cytosol | 3.1.1.- | yjfR [ECNA114_4408] | -
3-keto-L-gulonate 6-phosphate decarboxylase | 3-keto-L-gulonate-6-phosphate + H+ => CO2 + L-Xylulose 5-phosphate | cytosol | 4.1.1.85 | ulaD [ECNA114_4412] or sgbH [ECNA114_3734] | -
L-xylulose 5-phosphate 3-epimerase | L-Xylulose 5-phosphate => L-Ribulose 5-phosphate | cytosol | 5.-.-.-, 5.1.3.22 | ulaE [ECNA114_4413] | -
Diacetylchitobiose-6-phosphate hydrolase | Diacetylchitobiose-6-phosphate + H2O => N-Acetyl-D-glucosamine 6-phosphate + N-Acetyl-D-glucosamine | cytosol | - | celF [ECNA114_1779] | -
Cytidine hydrolase | Cytidine + H2O => Cytosine + D-Ribose | cytosol | 3.2.2.3, 3.2.2.8 | yeiK [ECNA114_2253] or rihA [ECNA114_0590] or ECNA114_0014 | -
2,3-diaminopropionate amonnia lyase | 2,3-diaminopropionate + H2O => 2 Ammonium + Pyruvate | cytosol | 4.3.1.15 | ygeX [ECNA114_2912] | -
Dihydropteridine reductase | 6,7-Dihydropteridine + 3 H+ + NADPH => NADP+ + 5,6,7,8-tetrahydropteridine | cytosol | 1.5.1.34 | nfnB [ECNA114_0509] | - Closed in the default model.
Dihydropteridine reductase (NADH) | 6,7-Dihydropteridine + 3 H+ + NADH => NAD+ + 5,6,7,8-tetrahydropteridine | cytosol | 1.5.1.34 | nfnB [ECNA114_0509] | - Closed in the default model.
2,5-diketo-D-gluconate reductase | 2,5-diketo-D-gluconate + H+ + NADPH => 2-Dehydro-L-gulonate + NADP+ | cytosol | - | dkqB [ECNA114_0192] or ECNA114_3093 | -
2-Dehydro-L-gulonate reductase to gluconate (NADH) | 2-Dehydro-L-gulonate + H+ + NADH => D-Gluconate + NAD+ | cytosol | - | tkrA [ECNA114_3704] | -
Gluconokinase | ATP + D-Gluconate => 6-Phospho-D-gluconate + ADP + H+ | cytosol | 2.7.1.12 | gntK [ECNA114_3548] | -
2-Dehydro-L-gulonate reductase to gluconate (NADPH) | 2-Dehydro-L-gulonate + H+ + NADPH => D-Gluconate + NADP+ | cytosol | - | tkrA [ECNA114_3704] | -
2-dehydro-L-gulonate reductase (NADH) | 2-Dehydro-L-gulonate + H+ + NADH => L-Idonate + NAD+ | cytosol | - | tkrA [ECNA114_3704] | -
2-dehydro-L-gulonate reductase (NADPH) | 2-Dehydro-L-gulonate + H+ + NADPH => L-Idonate + NADP+ | cytosol | - | tkrA [ECNA114_3704] | -
2,5-diketo-D-gluconate reductase (NADH) | 2,5-diketo-D-gluconate + H+ + NADH => 5-Dehydro-D-gluconate + NAD+ | cytosol | - | tkrA [ECNA114_3704] | -
2,5-diketo-D-gluconate reductase (NADPH) | 2,5-diketo-D-gluconate + H+ + NADPH => 5-Dehydro-D-gluconate + NADP+ | cytosol | 1.1.1.215 | tkrA [ECNA114_3704] | -
2,3 dioxo-L-gulonate reductase | 2,3-Dioxo-L-gulonate + H+ + NADH => 3-Dehydro-L-gulonate + NAD+ | cytosol | 1.1.1.130 | yiaK [ECNA114_3727] | -
3-keto-L-gulonate kinase | 3-Dehydro-L-gulonate + ATP => 3-keto-L-gulonate-6-phosphate + ADP + H+ | cytosol | 2.7.1.53 | lyxK [ECNA114_3733] | -
D(-)-tartrate dehydratase | D-tartrate => H2O + Oxaloacetate | cytosol | 4.2.1.81 | fumA [ECNA114_1659] | -
Fructose-1-phosphate kinase | ATP + D-Fructose 1-phosphate => ADP + D-Fructose 1,6-bisphosphate + H+ | cytosol | 2.7.1.56 | fruK [ECNA114_2259] | -
L-fucose isomerase | L-Fucose <=> L-fuculose | cytosol | 5.3.1.3 | fucI [ECNA114_2842] | -
L-fuculokinase | ATP + L-fuculose => ADP + L-Fuculose 1-phosphate + H+ | cytosol | 2.7.1.51 | fucK [ECNA114_2843] | -
Galactarate dehydratase | D-Galactarate => 5-Dehydro-4-deoxy-D-glucarate + H2O | cytosol | 4.2.1.42 | yhaG [ECNA114_3210] | -
5-dehydro-4-deoxyglucarate aldolase | 5-Dehydro-4-deoxy-D-glucarate => 2-Hydroxy-3-oxopropanoate + Pyruvate | cytosol | 4.1.2.20 | yhaF [ECNA114_3207] | -
Hydroxypyruvate isomerase | Hydroxypyruvate <=> 2-Hydroxy-3-oxopropanoate | cytosol | 5.3.1.22 | gip [ECNA114_0486] | -
Tartronate semialdehyde reductase | 2-Hydroxy-3-oxopropanoate + H+ + NADH <=> (R)-Glycerate + NAD+ | cytosol | 1.1.1.60 | ybbQ [ECNA114_0487] or yhaE [ECNA114_3206] | -
L-galactonate oxidoreductase | L-Galactonate + NAD+ => H+ + NADH + D-Tagaturonate | cytosol | 1.1.1. | yjjN [ECNA114_4600] | -
Glucuronate isomerase (D-galacturonate) | D-Galacturonate <=> D-Tagaturonate | cytosol | 5.3.1.12 | uxaC [ECNA114_3185] | -
Tagaturonate reductase | D-Altronate + NAD+ <=> H+ + NADH + D-Tagaturonate | cytosol | 1.1.1.58 | uxaB [ECNA114_1604] | -
Galactonate dehydratase | D-Galactonate => 2-Dehydro-3-deoxy-D-galactonate + H2O | cytosol | 4.2.1.140, 4.2.1.6 | dgoD [ECNA114_3842] | -
2-dehydro-3-deoxygalactonokinase | 2-Dehydro-3-deoxy-D-galactonate + ATP => 2-Dehydro-3-deoxy-D-galactonate 6-phosphate + ADP + H+ | cytosol | 2.7.1.58, 2.7.1.178 | dgoK1 [ECNA114_3844] | -
Glucarate dehydratase | D-Glucarate => 5-Dehydro-4-deoxy-D-glucarate + H2O | cytosol | 4.2.1.40 | ygcY [ECNA114_2824] or ygcX [ECNA114_2823] | -
Aldose-1-epimerase | Beta D-Galactose => D-Galactose | periplasm | 5.1.3.3 | galM [ECNA114_0686] | -
A-galactosidase (melibiose) | H2O + Melibiose => D-Galactose + D-Glucose | cytosol | 3.2.1.22 | melA [ECNA114_4301] | -
Galactokinase | ATP + D-Galactose <=> ADP + Alpha-D-Galactose 1-phosphate + H+ | cytosol | 2.7.1.6 | wcaK [ECNA114_2143] or galK [ECNA114_0687] | -
Galactitol-1-phosphate dehydrogenase | Galactitol 1-phosphate + NAD+ <=> H+ + NADH + D-Tagatose 6-phosphate | cytosol | 1.1.1.251 | gatD [ECNA114_2182] | -
Phosphofructokinase | ATP + D-Tagatose 6-phosphate => ADP + H+ + D-Tagatose 1,6-biphosphate | cytosol | 2.7.1.11, 2.7.1.144, 2.7.1.56 | pfkA [ECNA114_4055] | -
Glycerol-2-phosphate phosphatase | Glycerol 2-phosphate + H2O => Glycerol + Phosphate | cytosol | 3.1.3.19 | suhB [ECNA114_2612] | -
Glycerol 2-phosphate phosphatase (periplasmic) | Glycerol 2-phosphate + H2O => Glycerol + Phosphate | periplasm | 3.1.3.19 | aphA [ECNA114_4227] | -
Glucuronate isomerase (D-glucuronate) | D-Glucuronate <=> D-Fructuronate | cytosol | 5.3.1.12 | uxaC [ECNA114_3185] | -
Mannonate oxidoreductase | D-Mannonate + NAD+ <=> D-Fructuronate + H+ + NADH | cytosol | 1.1.1.57 | uxuB [ECNA114_4568] | -
Hydroxypyruvate reductase (NADH) | H+ + Hydroxypyruvate + NADH => (R)-Glycerate + NAD+ | cytosol | 1.1.1.26, 1.1.1.29, 1.1.1.81 | ghrA [ECNA114_0825] or tkrA [ECNA114_3704] | -
Hydroxypyruvate reductase (NADPH) | H+ + Hydroxypyruvate + NADPH => (R)-Glycerate + NADP+ | cytosol | 1.1.1.79, 1.1.1.81 | ghrA [ECNA114_0825] or tkrA [ECNA114_3704] | -
Acetyl-CoA:hexanoate-CoA transferase | Acetyl-CoA + Hexanoate (n-C6:0) => Acetate + Hexanoyl-CoA (n-C6:0CoA) | cytosol | 2.8.3.8 | atoD [ECNA114_2314] and atoA [ECNA114_2315] | -
Lyxose isomerase | L-Lyxose => L-Xylulose | cytosol | 5.3.1.- | rhaA [ECNA114_4001] | -
L-xylulokinase | ATP + L-Xylulose => ADP + H+ + L-Xylulose 5-phosphate | cytosol | 2.7.1.53 | araB [ECNA114_0051] or lyxK [ECNA114_3733] | -
Malate decarboxylating oxidoreductase (decarboxylating) | D-Malate + NAD+ => CO2 + NADH + Pyruvate | cytosol | 1.1.1.83 | ECNA114_1849 | -
2-O-alpha-mannosyl-6-phosphate-D-glycerate hydrolase | H2O + 2(alpha-D-Mannosyl-6-phosphate)-D-glycerate => (R)-Glycerate + D-Mannose 6-phosphate | cytosol | 3.2.1.170 | ECNA114_0667 | -
Mannose 6-phosphate phosphatase | H2O + D-Mannose 6-phosphate => D-Mannose + Phosphate | cytosol | - | ybiV [ECNA114_0764] | -
Hexokinase (D-mannose:ATP) | ATP + D-Mannose => ADP + H+ + D-Mannose 6-phosphate | cytosol | 2.7.1.1, 2.7.1.7 | - | -
Phosphomannomutase | D-Mannose 1-phosphate <=> D-Mannose 6-phosphate | cytosol | 5.4.2.8 | cpsG [ECNA114_2146] | -
B-galactosidase | H2O + Lactose => D-Galactose + D-Glucose | cytosol | 3.2.1.23, 3.2.1.108 | lacZ [ECNA114_0327] | -
B-galactosidase | H2O + Lactose => D-Galactose + D-Glucose | periplasm | 3.2.1.23, 3.2.1.108 | bglX [ECNA114_2222] | -
D-mannonate hydrolyase | D-Mannonate => 2-Dehydro-3-deoxy-D-gluconate + H2O | cytosol | 4.2.1.8 | uxuA [ECNA114_4567] | -
2-Oxobutanoate formate lyase | 2-Oxobutanoate + CoA => Formate + Propanoyl-CoA | cytosol | 2.3.1.54 | ((pflA [ECNA114_0934] and tdcE [ECNA114_4345]) and yfiD [ECNA114_2652]) or (pflA [ECNA114_0934] and tdcE [ECNA114_4345]) | -
Formyl-CoA Transferase | Formyl-CoA(4-) + Oxalate <=> Formate + Oxalyl-CoA | cytosol | 2.8.3.16 | yfdW [ECNA114_2456] | -
Oxalyl-CoA decarboxylase | H+ + Oxalyl-CoA => CO2 + Formyl-CoA(4-) | cytosol | 4.1.1.8 | ECNA114_2455 | -
Phosphopentomutase 2 (deoxyribose) | 2-Deoxy-D-ribose 1-phosphate <=> 2-Deoxy-D-ribose 5-phosphate | cytosol | 5.4.2.7 | deoB [ECNA114_4625] | -
Deoxyribose-phosphate aldolase | 2-Deoxy-D-ribose 5-phosphate => Acetaldehyde + Glyceraldehyde 3-phosphate | cytosol | 4.1.2.4 | deoC [ECNA114_4623] | -
Phosphoglycolate phosphatase | 2-Phosphoglycolate + H2O => Glycolate + Phosphate | cytosol | 3.1.3.18 | gph [ECNA114_3482] | -
Glycolate oxidase | Glycolate + Ubiquinone-8 => Glyoxylate + Ubiquinol-8 | cytosol | - | ECNA114_3055 and glcF [ECNA114_3053] and glcE [ECNA114_3054] | -
Glycolate oxidase | Glycolate + Menaquinone 8 => Glyoxylate + Menaquinol 8 | cytosol | - | ECNA114_3055 and glcF [ECNA114_3053] and glcE [ECNA114_3054] | -
Glycolate oxidase | 2-Demethylmenaquinone 8 + Glycolate => 2-Demethylmenaquinol 8 + Glyoxylate | cytosol | - | ECNA114_3055 and glcF [ECNA114_3053] and glcE [ECNA114_3054] | -
Ribose 1-phosphokinase | ATP + Alpha-D-Ribose 1-phosphate => ADP + H+ + D-Ribose 1,5-bisphosphate | cytosol | - | - | -
Ribose-1,5-bisphosphokinase | ATP + D-Ribose 1,5-bisphosphate => ADP + 5-Phospho-alpha-D-ribose 1-diphosphate | cytosol | 2.7.4.23 | phnN [ECNA114_4277] | -
Ribose 5-phosphate phosphatase | H2O + Alpha-D-Ribose 5-phosphate => Phosphate + D-Ribose | periplasm | - | aphA [ECNA114_4227] | -
L-rhamnose isomerase | L-Rhamnose <=> L-Rhamnulose | cytosol | 5.3.1.14 | rhaA [ECNA114_4001] | -
Rhamnulokinase | ATP + L-Rhamnulose => ADP + H+ + L-Rhamnulose 1-phosphate | cytosol | 2.7.1.5 | rhaB [ECNA114_4002] | -
L(+)-tartrate dehydratase | L-tartrate => H2O + Oxaloacetate | cytosol | 4.2.1.32 | ttdA [ECNA114_3153] and ttdB [ECNA114_3154] | -
Taurine dioxygenase | 2-Oxoglutarate + O2 + Taurine => Aminoacetaldehyde + CO2 + H+ + Sulfite + Succinate | cytosol | 1.14.11.17 | tauD [ECNA114_0345] | -
Phytase (periplasm) | 6 H2O + Myo-Inositol hexakisphosphate => Myo-Inositol + 6 Phosphate | periplasm | - | appA [ECNA114_1060] | -
UDP-N-acetyl-D-galactosamine pyrophosphohydrolase (periplasm) | H2O + UDP-N-acetyl-D-galactosamine => N-Acetyl-D-galactosamine 1-phosphate + 2 H+ + UMP | periplasm | 3.6.1.45 | ushA [ECNA114_0459] | -
N-acetyl-D-galactosamine 1-phosphatase (periplasm) | N-Acetyl-D-galactosamine 1-phosphate + H2O => N-Acetyl-D-galactosamine + Phosphate | periplasm | 3.1.3.10 | - | -
UDP-N-acetyl-D-glucosamine pyrophosphohydrolase (periplasm) | H2O + UDP-N-acetyl-D-glucosamine => N-Acetyl-D-glucosamine 1-phosphate + 2 H+ + UMP | periplasm | 3.6.1.45 | ushA [ECNA114_0459] | -
N-acetyl-D-glucosamine 1-phosphatase (periplasm) | N-Acetyl-D-glucosamine 1-phosphate + H2O => N-Acetyl-D-glucosamine + Phosphate | periplasm | 3.1.3.10 | - | -
Alpha,alpha-trehalase (periplasm) | H2O + Trehalose => 2 D-Glucose | periplasm | 3.2.1.28 | treA [ECNA114_1340] | -
UDP-D-glucuronate pyrophosphohydrolase (periplasm) | H2O + UDP-D-glucuronate => D-Glucuronate 1-phosphate + 2 H+ + UMP | periplasm | - | ushA [ECNA114_0459] | -
Glucuronate 1-phosphate phosphatase (periplasm) | D-Glucuronate 1-phosphate + H2O => D-Glucuronate + Phosphate | periplasm | - | - | -
UDPgalactose pyrophosphohydrolase | H2O + UDPgalactose => Alpha-D-Galactose 1-phosphate + 2 H+ + UMP | periplasm | 3.6.1.45 | ushA [ECNA114_0459] | -
D-galactose 1-phosphatase | Alpha-D-Galactose 1-phosphate + H2O => D-Galactose + Phosphate | periplasm | 3.1.3.94 | ECNA114_1073 | -
UDPglucose pyrophosphohydrolase | H2O + UDPglucose => D-Glucose 1-phosphate + 2 H+ + UMP | periplasm | 3.6.1.8, 3.6.1.45, 3.6.1.9 | ushA [ECNA114_0459] | -
Uridine hydrolase | H2O + Uridine => D-Ribose + Uracil | cytosol | 3.2.2.3 | yeiK [ECNA114_2253] or rihA [ECNA114_0590] or ECNA114_0014 | -
Deoxyribokinase | ATP + Deoxyribose => 2-Deoxy-D-ribose 5-phosphate + ADP + H+ | cytosol | 2.7.1.15 | deoK [ECNA114_4517] | -
Xylose isomerase | D-Xylose <=> D-Xylulose | cytosol | 5.3.1.5 | xylA [ECNA114_3717] | -
Xylulokinase | ATP + D-Xylulose => ADP + H+ + D-Xylulose 5-phosphate | cytosol | 2.7.1.17 | araB [ECNA114_0051] or xylB [ECNA114_3716] | -
D Tagatose 1 phosphate kinase | ATP + D-Tagatose-1-phosphate => ADP + H+ + D-Tagatose 1,6-biphosphate | cytosol | - | pfkB [ECNA114_1769] | -
Chitobiose-6-phosphate hydrolase | Chitobiose-6-phosphate + H2O => N-Acetyl-D-glucosamine 6-phosphate + N-Acetyl-D-glucosamine | cytosol | - | celF [ECNA114_1779] | - Closed in the default model.
L-fucose isomerase | D Arabinose <=> D-Ribulose | cytosol | 5.3.1.3 | fucI [ECNA114_2842] | -
Galactosamine-6-phosphate isomerase | N Acetyl D galactosamine 6 phosphate => D-Tagatose 6-phosphate | cytosol | - | agaI [ECNA114_3225] | -
Sucrose hydrolyzing enzyme | H2O + Sucrose C12H22O11 => D-Fructose + D-Glucose | cytosol | 3.2.1.26, 3.2.1.10, 2.4.1.9, 2.4.1.10, 3.2.1.48, 3.2.1.20, 2.4.1.4 | ECNA114_2812 | -
2,3-dehydroadipyl-CoA hydratase | 2,3-dehydroadipyl-CoA + H2O => (3S)-3-Hydroxyadipyl-CoA | cytosol | 4.2.1.17 | fadB [ECNA114_4155] or ECNA114_2432 | -
Beta-fructofuranosidase | H2O + Sucrose 6-phosphate => D-Fructose + D-Glucose 6-phosphate | cytosol | 3.2.1.26 | ECNA114_2812 | -

Subsystem: Alternate Carbon Metabolism